Caption: c-Mpl/TPO signaling pathway. TPO signals to its receptor, c-Mpl, and induces the downstream signaling cascades: STATs, PI3K, MAPKs, and extracellular signal regulated kinases-1 and -2 (modified from [, ]).
Paper: Hematopoietic Stem Cell Development, Niches, and Signaling Pathways. Kamonnaree Chotinantakul, et al. Bone Marrow Res. 2012;2012:270425. PMC3413998, F5
Pathway figure: c-Mpl/TPO signaling pathway
